Reaction: ApoE (MNXM1092070) [side 1] = ApoE (MNXM1092070) [side 2]
Mass and charge balanced. Transport between compartments.
Compounds:
- ApoE (MNXM1092070; biggM:HC00009)

The same reaction in each source database:
- BiGG: ApoE [model boundary] = ApoE [extracellular]

Names: Exchange of Apo E

Source identifiers: BiGG EX_HC00009_e
MetaNetX MNXR156460
